Organism: Bos taurus
Type: enzyme
General function: Inorganic ion transport and metabolism

Associated metabolites
Magnesium; ADP; Phosphate

Protein: ATP10D protein (gene ATP10D, UniProt A7Z029, BMDBP00191)